Organism: Arabidopsis thaliana
Source: AGRIS AtRegNet

Targets (1):
- MYB46 (AT5G12870), myb domain protein 46: direct, Taylor-Teeples et al. 2014, PMID 25533953

Regulon: AT1G68360 regulon
Regulator gene: C2H2 and C2HC zinc fingers superfamily protein
